A drug

## Properties
* Formula: C20H30O
* Exact mass: 286.2297
* Mol weight: 286.45

## Efficacy
* Supplement (this drug), Retinoic acid receptor (RAR) agonist

## Targets
* NR1B (RAR)

## Metabolism
* Enzyme: CYP2C8

## Class
* Vitamin and mineral
* DG01604  Retinol derivative
* Metabolizing enzyme substrate
* DG02918  CYP2C8 substrate

The drug described above: Vitamin A (USP)
KEGG drug D06543
Also called: Retinol; Vitamin A1; Aquasol A (TN)

## Classification
* Anatomical Therapeutic Chemical (ATC) classification > A ALIMENTARY TRACT AND METABOLISM > A11 VITAMINS > A11C VITAMIN A AND D, INCL. COMBINATIONS OF THE TWO > A11CA Vitamin A, plain > A11CA01 Retinol (vit A)
* Anatomical Therapeutic Chemical (ATC) classification > D DERMATOLOGICALS > D10 ANTI-ACNE PREPARATIONS > D10A ANTI-ACNE PREPARATIONS FOR TOPICAL USE > D10AD Retinoids for topical use in acne > D10AD02 Retinol
* Anatomical Therapeutic Chemical (ATC) classification > R RESPIRATORY SYSTEM > R01 NASAL PREPARATIONS > R01A DECONGESTANTS AND OTHER NASAL PREPARATIONS FOR TOPICAL USE > R01AX Other nasal preparations > R01AX02 Retinol
* Anatomical Therapeutic Chemical (ATC) classification > S SENSORY ORGANS > S01 OPHTHALMOLOGICALS > S01X OTHER OPHTHALMOLOGICALS > S01XA Other ophthalmologicals > S01XA02 Retinol
* Therapeutic category of drugs in Japan > 3  Agents affecting metabolism > 31  Vitamins > 311  Vitamins A and D preparations > 3111  Synthetic vitamin A preparations
* Classification of Japanese OTC drugs > Nourishing tonics and health supplements > 32 Vitamin A based drugs
* Classification of Japanese OTC drugs > Nourishing tonics and health supplements > 39 Vitamin AD based drugs
* Classification of Japanese OTC drugs > Nourishing tonics and health supplements > 43 Vitamin containing supplements
* Risk category of Japanese OTC drugs > Designated second-class OTC drugs > Inorganic and organic chemicals > Retinol
* Risk category of Japanese OTC drugs > Second-class OTC drugs > Inorganic and organic chemicals > Vitamin A
* Risk category of Japanese OTC drugs > Third-class OTC drugs > Inorganic and organic chemicals > Vitamin A
* Drug groups > Vitamin and mineral > DG01604  Retinol derivative > DG00123  Retinol (vit A)
* Drug groups > Metabolizing enzyme substrate > DG02918  CYP2C8 substrate > DG00123  Retinol (vit A)
* Target-based classification of drugs > Nuclear receptors > Thyroid hormone like receptors > Retinoic acid receptor (RAR) > NR1B (RAR)
* Drug metabolizing enzymes and transporters [br08309.html] > Drug metabolizing enzymes

## Comment
* Same as: C00473
* Therapeutic category: 3111
* ATC code: A11CA01 D10AD02 R01AX02 S01XA02
* Chemical structure group: DG00123
* Product (DG00123): D06543<JP> D00164<JP/US>

## Cross-references
* CAS: 68-26-8
* PubChem: 47208199
* ChEBI: 17336
* PDB-CCD: RTL[PDBj]
* LigandBox: D06543
* J-GLOBAL: J1.417F
